Causal activity model. Organism: Xenopus tropicalis.

1. activity of sox11 [PMID 26543203]
   is causally upstream of head development [PMID 26543203]

Gene products: sox11

Model: sox11 in Xenopus enables head development